19-(4-hydroxyphenyl)nonadecanoate (cpd35931) in ModelSEED biochemistry

formula C25H41O3, charge -1, mass 389.597; SMILES O=C([O-])CCCCCCCCCCCCCCCCCCc1ccc(O)cc1; InChIKey IJOZORVJRYYXLX-UHFFFAOYSA-M

MetaCyc CPD-18657; ChEBI 91236

Formed in:
- H2O + 4-hydroxyphenylnonadecanoyl-PKS15 <=> H+ + ACP + 19-(4-hydroxyphenyl)nonadecanoate (rxn48373)
Consumed in:
- ATP + H+ + 19-(4-hydroxyphenyl)nonadecanoate <=> PPi + 19-(4-hydroxyphenyl)nonadecanoyl adenylate (rxn42738)
- ATP + ACP + 19-(4-hydroxyphenyl)nonadecanoate <=> PPi + AMP + 19-4-hydroxyphenyl-nonadecanoyl-PpsAE (rxn44361, EC 6.2.1.51)
- ATP + 19-(4-hydroxyphenyl)nonadecanoate + holo-[(phenol)carboxyphthiodiolenone synthase] <=> PPi + AMP + 19-(4-hydroxyphenyl)nonadecanoyl-[(phenol)carboxyphthiodiolenone synthase] (rxn53955)